Data on one enzyme class from the literature (BRENDA)

Anderson, J.J.; Dagley, S. Catabolism of tryptophan, anthranilate, and 2,3-dihydroxybenzoate in Trichosporon cutaneum (1981), J. Bacteriol., 146, 291-297.
Organisms: Cutaneotrichosporon cutaneum
Natural substrates and products: anthranilate + NADPH + O2 -> 2,3-dihydroxybenzoate + NADP+ + NH3 (enzyme in degradation of L-tryptophan)
Substrates and products: anthranilate + NADPH + O2 -> 2,3-dihydroxybenzoate + NADP+ + NH3
Cofactors: NADPH (absolute requirement for NADPH)
Activators (+): L-tryptophan (induces); salicylate (induces)
Specific activity: 0.041 µmol/min/mg (extracts of tryptophan-grown cells); 1.02 µmol/min/mg (partially purified enzyme)
Purification: partial, using heat treatment, DEAE-cellulose column chromatography and elution with a linear gradient of 0 to 0.1 M KCl in phosphate buffer

Kamath, A.V.; Vaidyanathan, C.S. New pathway for the biodegradation of indole in Aspergillus niger (1990), Appl. Environ. Microbiol., 56, 275-280.
Organisms: Aspergillus niger
Natural substrates and products: anthranilate + NADPH + O2 -> 2,3-dihydroxybenzoate + NADP+ + NH3 (metabolism of indole)
Substrates and products: anthranilate + NADPH + O2 -> 2,3-dihydroxybenzoate + NADP+ + NH3
Cofactors: NADPH
Activators (+): indole (0.02% induces the enzyme 516fold)
Specific activity: 0.05 µmol/min/mg (in cell extracts grown on glucose); 25.8 µmol/min/mg (in cell extracts grown on glucose plus indole)
pH optimum: 8 (assay at)

Manstein, D.J.; Pai, E.F. Absolute stereochemistry of flavins in enzyme-catalyzed reactions (1986), Biochemistry, 25, 6807-6816.
Organisms: Cutaneotrichosporon cutaneum
Substrates and products: anthranilate + NADPH + O2 -> 2,3-dihydroxybenzoate + NADP+ + NH3
Cofactors: NADPH (enzyme uses the re-face of the flavin ring)

Powlowski, J.B.; Dagley, S.; Massey, V.; Ballou, D.P. Properties of anthranilate hydroxylase (deaminating), a flavoprotein from Trichosporon cutaneum (1987), J. Biol. Chem., 262, 69-74.
Organisms: Cutaneotrichosporon cutaneum
Reaction and mechanism: anthranilate + NADPH + H+ + O2 = 2,3-dihydroxybenzoate + NADP+ + NH3 (mechanism proposed involving imine formation and hydrolysis during the reaction with the flavin peroxide formed from reduced enzyme flavin and molecular oxygen)
Substrates and products: 2-hydrazinebenzoate + NADH + O2 -> ?; 3-hydroxyanthranilate + NADPH + O2 -> ?; 3-methylanthranilate + NADPH + O2 -> ? + NADP+ + NH3; anthranilate + NADPH + O2 -> 2,3-dihydroxybenzoate + NADP+ + NH3 (product: 2,3-dihydroxybenzoate i.e. o-pyrocatechuate, oxygen atom at the 3-position of the product 2,3-dihydroxybenzoate originates from O2, that at the 2-position is derived from H2O); N,N-dimethylanthranilate + NADPH + O2 -> ?; N-methylanthranilate + NADPH + O2 -> 2,3-dihydroxybenzoate + NADP+ + NH3
Cofactors: FAD (flavoprotein); FAD (2 mol FAD per mol enzyme); NADPH
Activators (+): 2-Aminonicotinate (activates); N-Formyl anthranilate (activates); salicylate (activates)
Specific activity: 4.4 µmol/min/mg
Subunits: dimer (2 * 50000, SDS-PAGE)
Molecular weight: 50000 Da (2 * 50000, SDS-PAGE); 95000 Da (gel filtration)
pH optimum: 7.7
pH range: 5.5-9.8 (less than 1% of maximal activity at pH 5.5 and pH 9.8)
Temperature optimum: 25 °C (assay at)
pH stability: 5.9-9.1 (4°C, stable for at least 3 days)
Storage: -20°C, in the dark, Na+/K+ phosphate buffer, pH 7.4, 0.1 mM EDTA, stable for at least 6 months
Purification: using ammonium sulfate precipitation, column chromatography on DE23-cellulose, phenyl-Sepharose and S-300 Sephacryl

Subramanian, V.; Vaidyanathan, C.S. Anthranilate hydroxylase from Aspergillus niger: new type of NADPH-linked nonheme iron monooxygenase (1984), J. Bacteriol., 160, 651-655.
Organisms: Aspergillus niger
Substrates and products: anthranilate + NADPH + O2 -> 2,3-dihydroxybenzoate + NADP+ + NH3
Cofactors: FAD (flavoprotein); NADPH
Metals and ions: Iron (contains 2 gatom of non-heme iron per mol)
Inhibitors (-): 1,10-phenanthroline (50% inhibition at 0.25 mM, 80% inhibition at 0.5 mM and 95% inhibition at 1 mM); 2,2'-dipyridyl (50% inhibition at 0.5 mM, 80% inhibition at 1 mM); 8-hydroxyquinoline (30% inhibition at 0.5 mM, 40% inhibition at 1 mM); not: atebrin, aminopterin
Specific activity: 0.193 µmol/min/mg
Subunits: dimer (2 * 42000, SDS-PAGE)
Molecular weight: 42000 Da (2 * 42000, SDS-PAGE); 89000 Da (gel filtration)
Thermal stability: 4 °C (half-life: 14 h)
Storage: -20°C, ammonium sulfate precipitate, stable for at least 3 months
Purification: using protamine sulfate treatment, DEAE-cellulose treatment, ammonium sulfate precipitation, fractionation on Biogel P-100 column, successive negative adsorption on alumina-gel, tricalcium phosphate gel and DEAE-cellulose column, and positive adsorption on a DEAE-Sephadex A-50 column

Powlowski, J.; Ballou, D.P.; Massey, V. Studies of the oxidative half-reaction of anthranilate hydroxylase (deaminating) with native and modified substrates (1990), J. Biol. Chem., 265, 4969-4975.
Organisms: Cutaneotrichosporon cutaneum
Reaction and mechanism: anthranilate + NADPH + H+ + O2 = 2,3-dihydroxybenzoate + NADP+ + NH3 (mechanism proposed involving imine formation and hydrolysis during the reaction with the flavin peroxide formed from reduced enzyme flavin and molecular oxygen)
Substrates and products: 2-thiobenzoate + NADPH + O2 -> ?; 3-methylanthranilate + NADPH + O2 -> ? + NADP+ + NH3 (product: the proposed structure of the product contains a ketone function at the position 2); 4-fluoroanthranilate + NADPH + O2 -> 4-fluoro-2,3-dihydroxybenzoate + NADP+ + NH3; 5-fluoroanthranilate + NADPH + O2 -> 5-fluoro-2,3-dihydroxybenzoate + NADP+ + NH3; anthranilate + NADPH + O2 -> 2,3-dihydroxybenzoate + NADP+ + NH3
Cofactors: FAD (flavoprotein); NADPH

Powlowski, J.; Massey, V.; Ballou, D.P. Reactions of anthranilate hydroxylase with salicylate, a nonhydroxylated substrate analogue. Steady state and rapid reaction kinetics (1989), J. Biol. Chem., 264, 5606-5612.
Organisms: Cutaneotrichosporon cutaneum
Reaction and mechanism: anthranilate + NADPH + H+ + O2 = 2,3-dihydroxybenzoate + NADP+ + NH3 (mechanism)
Cofactors: FAD (flavoprotein); NADPH
Activators (+): salicylate (activates)

Kumar, R.P.; Sreeleela, N.S.; Rao, P.V.S.; Vaidyanathan, C.S. Anthranilate hydroxylase from Aspergillus niger: evidence for the participation of iron in the double hydroxylation reaction (1973), J. Bacteriol., 113, 1213-1216.
Organisms: Aspergillus niger, Aspergillus niger UBC 814
Substrates and products: anthranilate + NADPH + O2 -> 2,3-dihydroxybenzoate + NADP+ + NH3 [Aspergillus niger, Aspergillus niger UBC 814]
Cofactors: NADPH [Aspergillus niger]
Metals and ions: Iron (the partially purified enzyme is not activated by any metal ion but a considerable decrease in anthranilate hydroxylase activity occurs when the organism is grown on a medium deprived of iron) [Aspergillus niger]; Iron (enzyme-bound iron, participation of Fe in reaction, omission of Fe in the growth medium yields inactive preparation) [Aspergillus niger]
Inhibitors (-): 1,10-phenanthroline (46% inhibition at 0.5 mM , 60% inhibition at 1 mM, 80% inhibition at 3 mM, anthranilic acid protects the enzyme from inhibition) [Aspergillus niger]; 2,2'-dipyridyl (27% inhibition at 0.5 mM, 41% inhibition at 1 mM) [Aspergillus niger]; 8-hydroxyquinoline (23% inhibition at 0.5 mM, 37% inhibition at 1 mM) [Aspergillus niger]; EDTA (7% inhibition at 1 mM) [Aspergillus niger]; reversal of 1,10-phenanthroline inhibition by ferric-EDTA, ferrous-EDTA, ferric citrate and cytochrome c [Aspergillus niger]; Salicylaldoxime (40% inhibition at 0.5 mM, 52% inhibition at 1 mM) [Aspergillus niger]
Specific activity: 0.28 µmol/min/mg (organism grown on iron-deficient medium, no addition of other constituents) [Aspergillus niger]; 2.2 µmol/min/mg (organism grown on iron-deficient medium, addition of 1 mM ferric citrate, preincubation time: 5 min) [Aspergillus niger]; 4.2 µmol/min/mg (organism grown on iron-deficient medium, addition of 1 mM ferric citrate, preincubation time: 10 min) [Aspergillus niger]; 4.6 µmol/min/mg (organism grown on iron-deficient medium, addition of 1 mM ferric-EDTA) [Aspergillus niger]; 4.9 µmol/min/mg (organism grown on iron-deficient medium, addition of 1 mM ferric citrate, preincubation time: 15, 20 or 30 min) [Aspergillus niger]; 5.6 µmol/min/mg (organism grown on standard iron-sufficient medium) [Aspergillus niger]
pH optimum: 8.2 (assay at) [Aspergillus niger]
Purification: partial, using centrifugation, protamine sulfate treatment, treatment with diethylaminoethyl-cellulose and filtration through a Buchner funnel [Aspergillus niger]

Kumar, R.P.; Ravindranath, S.D.; Vaidyanathan, C.S.; Rao, N.A. Mechanism of hydroxylation of aromatic compounds. II. Evidence for the involvement of superoxide anions in enzymatic hydroxylations (1972), Biochem. Biophys. Res. Commun., 49, 1422-1426.
Organisms: Aspergillus niger
Reaction and mechanism: anthranilate + NADPH + H+ + O2 = 2,3-dihydroxybenzoate + NADP+ + NH3 (possible involvement of superoxide anion (O2-) in the reaction)
Substrates and products: anthranilate + NADPH + O2 -> 2,3-dihydroxybenzoate + NADP+ + NH3
Cofactors: NADPH
Inhibitors (-): complete inhibition when superoxide dismutase is included in the reaction mixture for the assay of the enzyme

Rao, P.V.S.; Sreeleela, N.S.; Kumar, R.P.; Vaidyanathan, C.S. Anthranilic acid hydroxylase (Aspergillus niger) (1970), Methods Enzymol., 17A, 510-513.
Organisms: Aspergillus niger
Substrates and products: 3-hydroxyanthranilate + NADPH + O2 -> ? (no activity); 3-methylanthranilate + NADPH + O2 -> ? + NADP+ + NH3 (no activity); anthranilate + NADPH + O2 -> 2,3-dihydroxybenzoate + NADP+ + NH3; no activity with: 3-hydroxyanthranilic acid, benzoic acid, salicylic acid, m-hydroxybenzoic acid, p-hydroxybenzoic acid, m-aminobenzoic acid, p-aminobenzoic acid, methylanthranilate or ethylanthranilate
Cofactors: 2% of the activity when NADPH is replaced by NADH, no effect: FAD, FMN; NADPH (absolute requirement for NADPH)
Inhibitors (-): 1,10-phenanthroline; 2,2'-dipyridyl; diethyldithiocarbamate; heavy metal ions; N-ethylmaleimide; NaN3; p-chloromercuribenzoate; Salicylaldoxime
KM: 0.15 mM for anthranilic acid; 0.16 mM for NADPH
Source tissue: mycelium
pH optimum: 8.2
pH range: 7.5-9.5 (at pH 7.5 or pH 9.0 about 60% of activity maximum)
Stability: glutathione stabilizes; the enzyme is inactivated by treatment with ammonium sulfate or by adsorption on DEAE-cellulose or CM-cellulose, filtration through Sephadex G-25 or dialysis against 0.025 M sodium phosphate buffer, pH 7, containing 1 mM GSH irreversibly inactivates the enzyme
Storage: -20°C, 50% inactivation of the purified enzyme after 2 days; frozen, mycelium, no appreciable loss of activity after 1 week
Organic solvents: Acetone (inactivates the enzyme)
Purification: using protamine sulfate treatment, DEAE-cellulose treatment and alumina C-gamma treatment

Rao, P.V.S.; Sreeleela, N.S.; Premakumar, R.; Vaidyanathan, C.S. Regulation of the pathway for the degradation of anthranilate in Aspergillus niger (1971), J. Bacteriol., 107, 100-105.
Organisms: Aspergillus niger, Aspergillus niger UBC 814
Substrates and products: anthranilate + NADPH + O2 -> 2,3-dihydroxybenzoate + NADP+ + NH3 [Aspergillus niger, Aspergillus niger UBC 814]
Cofactors: NADPH [Aspergillus niger]
Activators (+): 3-Hydroxyanthranilate (induces) [Aspergillus niger]; anthranilate (induces, the enzyme activity increases with an increase in the concentration of anthranilate in the growth medium, optimal amounts of the enzyme are synthesized when the concentration of anthranilate is 1 mg/ml, further increase in the concentration results in a considerable decrease in the growth of the organism as well in the enzyme activity) [Aspergillus niger]; kynurenine (induces) [Aspergillus niger]; L-tryptophan (induces) [Aspergillus niger]
Inhibitors (-): cycloheximide (inhibits the enzyme induction) [Aspergillus niger]
Specific activity: 0.0026 µmol/min/mg (organism grown on the standard medium with kynurenine) [Aspergillus niger]; 0.0032 µmol/min/mg (organism grown on the standard medium with tryptophan) [Aspergillus niger]; 0.0056 µmol/min/mg (organism grown on the standard medium with 3-hydroxyanthranilate) [Aspergillus niger]; 0.0058 µmol/min/mg (organism grown on the standard medium with anthranilate) [Aspergillus niger]
pH optimum: 6 (for optimal induction) [Aspergillus niger]; 8.2 (assay at) [Aspergillus niger]

Sreeleela, N.S.; SubraRao, P.V.; Premkumar, R.; Vaidyanathan, C.S. A new anthranilic acid hydroxylase from Aspergillus niger. Purification and properties (1969), J. Biol. Chem., 244, 2293-2298.
Organisms: Aspergillus niger
Substrates and products: anthranilate + NADPH + O2 -> 2,3-dihydroxybenzoate + NADP+ + NH3; no activity with: 3-hydroxyanthranilic acid, benzoic acid, salicylic acid, m-hydroxybenzoic acid, p-hydroxybenzoic acid, m-aminobenzoic acid, p-aminobenzoic acid, methylanthranilate or ethylanthranilate
Cofactors: 2% of the activity when NADPH is replaced by NADH, no effect: FAD, FMN; NADPH (absolute requirement for NADPH)
Metals and ions: Iron (Fe2+ probably required for activity)
Inhibitors (-): 1,10-phenanthroline (46% inhibition at 0.5 mM, 60% inhibition at 1 mM); 2,2'-dipyridyl (40% inhibition at 1 mM); 3-hydroxyanthranilic acid; 3-Hydroxybenzoic acid; 8-hydroxyquinoline (37% inhibition at 1 mM); Cd2+; Cu2+; diethyldithiocarbamate; heavy metal ions; Hg2+; not: atebrin, aminopterin; N-ethylmaleimide (95% inhibition at 0.5 mM); NaN3 (42% inhibition at 0.5 mM); p-hydroxymercuribenzoate (96% inhibition at 0.5 mM); Salicylaldoxime (42% inhibition at 0.5 mM, 58% inhibition at 1 mM)
KM: 0.15 mM for anthranilic acid; 0.16 mM for NADPH
Specific activity: 0.0507 µmol/min/mg; 0.0507 µmol/min/mg (partially purified enzyme)
Source tissue: mycelium
pH optimum: 8.2
pH range: 7.5-9.5 (pH 7.5: about 80% of activity maximum, pH 9.5: about 55% of activity maximum)
Stability: glutathione stabilizes; the enzyme is inactivated by treatment with ammonium sulfate or by adsorption on DEAE-cellulose or CM-cellulose, filtration through Sephadex G-25 or dialysis against 0.025 M sodium phosphate buffer, pH 7, containing 1 mM GSH irreversibly inactivates the enzyme
Storage: -20°C, 50% inactivation of the purified enzyme after 2 days
Organic solvents: Acetone (inactivates the enzyme)
Purification: partial, using protamine sulfate treatment, DEAE-cellulose treatment, alumina C-gamma treatment and hydroxylapatite treatment

Enzyme: EC 1.14.13.35: anthranilate 3-monooxygenase (deaminating).
Synonyms: anthranilate 2,3-dioxygenase (deaminating), anthranilate 2,3-hydroxylase (deaminating), anthranilate hydroxylase, anthranilate hydroxylase (deaminating), anthranilic hydroxylase, EC 1.14.12.2
KEGG pathways: Aminobenzoate degradation; Microbial metabolism in diverse environments
Anderson 1981, Protein: yeast
Manstein 1986, Protein: yeast
Powlowski 1987, Protein: yeast
Powlowski 1990, Protein: yeast
Powlowski 1989, Protein: yeast
Kumar 1973, Protein: UBC 814 [Aspergillus niger, Aspergillus niger UBC 814]
Rao 1971, Protein: inducible enzyme; UBC 814 [Aspergillus niger]; UBC 814 [Aspergillus niger UBC 814]